Autotrophic CO2 Fixation

ModelSEED biochemistry holds 87 reactions in this class.

Broader classes: CO2 Fixation; C1 Compound Utilization and Assimilation; Degradation/Utilization/Assimilation

Narrower classes: Reductive TCA Cycles

Pathways whose reactions all fall in this class (15):
- 3-hydroxypropanoate cycle (16 reactions)
- 3-hydroxypropanoate/4-hydroxybutanate cycle (23 reactions)
- acetyl-CoA biosynthesis III (from citrate) (1 reactions)
- Calvin-Benson-Bassham cycle (13 reactions)
- CO2 fixation into oxaloacetate (anaplerotic) (2 reactions)
- formate assimilation into 5,10-methylenetetrahydrofolate (6 reactions)
- glyoxylate assimilation (15 reactions)
- incomplete reductive TCA cycle (8 reactions)
- pentose phosphate pathway (partial) (3 reactions)
- propanoyl CoA degradation I (4 reactions)
- reductive acetyl coenzyme A pathway I (homoacetogenic bacteria) (17 reactions)
- reductive acetyl coenzyme A pathway II (autotrophic methanogens) (12 reactions)
- reductive TCA cycle I (14 reactions)
- reductive TCA cycle II (13 reactions)
- superpathway of the 3-hydroxypropanoate cycle (21 reactions)